ZDB-PUB-200124-1 enabled by znf143a Drer
Organism: Danio rerio
Type: Gene Ontology causal activity model

Activities:
1. activity of znf143a [mutant phenotype: PMID 31969120]
   is causally upstream of or within brain development [mutant phenotype: PMID 31969120]

2. activity of znf143b [mutant phenotype: PMID 31969120]
   is causally upstream of or within brain development [mutant phenotype: PMID 31969120]

Gene products: znf143a, znf143b